Ligand: [3H](R)-α-methylhistamine
Type: synthetic organic

Targets:
1. H3 receptor [HRH3] (agonist, full agonist; pKd 9.2; human; PMID 11179434)
2. H4 receptor [HRH4] (agonist, full agonist; pKd 7.2; human; PMID 11179434)